DsrEFH-Complexes (cpd26987) in ModelSEED biochemistry

MetaCyc DsrEFH-Complexes

Formed in:
- DsrC-sulfur-carrier-proteins + DsrEFH-Persulfides <=> DsrC-persulfides + DsrEFH-Complexes (rxn22253)
Consumed in:
- DsrEFH-Complexes + Perthiols <=> DsrEFH-Persulfides + Thiols (rxn22252)